One subsystem of iUMN146_1321, a genome-scale metabolic model of Escherichia coli UM146: 325 reactions and 231 genes (part 1 of 2).

1. 1,2 diacylglycerol transport via flipping (periplasm to cytoplasm, n-C16:0)
   1,2-Diacyl-sn-glycerol (dihexadecanoyl, n-C16:0) [periplasm] → 1,2-Diacyl-sn-glycerol (dihexadecanoyl, n-C16:0) [cytosol]

2. 1,2 diacylglycerol transport via flipping (periplasm to cytoplasm, n-C16:1)
   1,2-Diacyl-sn-glycerol (dihexadec-9-enoyl, n-C16:1) [periplasm] → 1,2-Diacyl-sn-glycerol (dihexadec-9-enoyl, n-C16:1) [cytosol]

3. 1,2 diacylglycerol transport via flipping (periplasm to cytoplasm, n-C18:0)
   1,2-Diacyl-sn-glycerol (dioctadecanoyl, n-C18:0) [periplasm] → 1,2-Diacyl-sn-glycerol (dioctadecanoyl, n-C18:0) [cytosol]

4. 1,2 diacylglycerol transport via flipping (periplasm to cytoplasm, n-C18:1)
   1,2-Diacyl-sn-glycerol (dioctadec-11-enoyl, n-C18:1) [periplasm] → 1,2-Diacyl-sn-glycerol (dioctadec-11-enoyl, n-C18:1) [cytosol]

5. (R)-Propane-1,2-diol facilitated transport (periplasm)
   (R)-Propane-1,2-diol [periplasm] ⇌ (R)-Propane-1,2-diol [cytosol]

6. (S)-Propane-1,2-diol facilitated transport (periplasm)
   (S)-Propane-1,2-diol [periplasm] ⇌ (S)-Propane-1,2-diol [cytosol]

7. 1,4-alpha-D-glucan transport via ABC system (periplasm)
   1,4-alpha-D-glucan [periplasm] + ATP [cytosol] + H2O [cytosol] → 1,4-alpha-D-glucan [cytosol] + ADP [cytosol] + H+ [cytosol] + Phosphate [cytosol]
   Genes: malE [UM146_20285] and malF [UM146_20280] and malG [UM146_20275] and UM146_20295

8. 2,3-diaminopropionate transport in via proton symport
   2,3-diaminopropionate [periplasm] + H+ [periplasm] → 2,3-diaminopropionate [cytosol] + H+ [cytosol]

9. 2-Acyl-sn-glycero-3-phosphatidate (n-C12:0) transporter via facilitated diffusion (periplasm)
   2-dodecanoyl-sn-glycerol 3-phosphate [periplasm] → 2-dodecanoyl-sn-glycerol 3-phosphate [cytosol]
   Genes: UM146_02250

10. 2-Acyl-sn-glycero-3-phosphatidate (n-C14:0) transporter via facilitated diffusion (periplasm)
   2-tetradecanoyl-sn-glycerol 3-phosphate [periplasm] → 2-tetradecanoyl-sn-glycerol 3-phosphate [cytosol]
   Genes: UM146_02250

11. 2-Acyl-sn-glycero-3-phosphatidate (n-C14:1) transporter via facilitated diffusion (periplasm)
   2-tetradec-7-enoyl-sn-glycerol 3-phosphate [periplasm] → 2-tetradec-7-enoyl-sn-glycerol 3-phosphate [cytosol]
   Genes: UM146_02250

12. 2-Acyl-sn-glycero-3-phosphatidate (n-C16:0) transporter via facilitated diffusion (periplasm)
   2-hexadecanoyl-sn-glycerol 3-phosphate [periplasm] → 2-hexadecanoyl-sn-glycerol 3-phosphate [cytosol]
   Genes: UM146_02250

13. 2-Acyl-sn-glycero-3-phosphatidate (n-C16:1) transporter via facilitated diffusion (periplasm)
   2-hexadec-9-enoyl-sn-glycerol 3-phosphate [periplasm] → 2-hexadec-9-enoyl-sn-glycerol 3-phosphate [cytosol]
   Genes: UM146_02250

14. 2-Acyl-sn-glycero-3-phosphatidate (n-C18:0) transporter via facilitated diffusion (periplasm)
   2-octadecanoyl-sn-glycerol 3-phosphate [periplasm] → 2-octadecanoyl-sn-glycerol 3-phosphate [cytosol]
   Genes: UM146_02250

15. 2-Acyl-sn-glycero-3-phosphatidate (n-C18:1) transporter via facilitated diffusion (periplasm)
   2-octadec-11-enoyl-sn-glycerol 3-phosphate [periplasm] → 2-octadec-11-enoyl-sn-glycerol 3-phosphate [cytosol]
   Genes: UM146_02250

16. 2-Acyl-sn-glycero-3-phosphoethanolamine (n-C12:0) transporter via facilitated diffusion (periplasm)
   2-Acyl-sn-glycero-3-phosphoethanolamine (n-C12:0) [periplasm] → 2-Acyl-sn-glycero-3-phosphoethanolamine (n-C12:0) [cytosol]
   Genes: UM146_02250

17. 2-Acyl-sn-glycero-3-phosphoethanolamine (n-C14:0) transporter via facilitated diffusion (periplasm)
   2-Acyl-sn-glycero-3-phosphoethanolamine (n-C14:0) [periplasm] → 2-Acyl-sn-glycero-3-phosphoethanolamine (n-C14:0) [cytosol]
   Genes: UM146_02250

18. 2-Acyl-sn-glycero-3-phosphoethanolamine (n-C14:1) transporter via facilitated diffusion (periplasm)
   2-Acyl-sn-glycero-3-phosphoethanolamine (n-C14:1) [periplasm] → 2-Acyl-sn-glycero-3-phosphoethanolamine (n-C14:1) [cytosol]
   Genes: UM146_02250

19. 2-Acyl-sn-glycero-3-phosphoethanolamine (n-C16:0) transporter via facilitated diffusion (periplasm)
   2-Acyl-sn-glycero-3-phosphoethanolamine (n-C16:0) [periplasm] → 2-Acyl-sn-glycero-3-phosphoethanolamine (n-C16:0) [cytosol]
   Genes: UM146_02250

20. 2-Acyl-sn-glycero-3-phosphoethanolamine (n-C16:1) transporter via facilitated diffusion (periplasm)
   2-Acyl-sn-glycero-3-phosphoethanolamine (n-C16:1) [periplasm] → 2-Acyl-sn-glycero-3-phosphoethanolamine (n-C16:1) [cytosol]
   Genes: UM146_02250

21. 2-Acyl-sn-glycero-3-phosphoethanolamine (n-C18:0) transporter via facilitated diffusion (periplasm)
   2-Acyl-sn-glycero-3-phosphoethanolamine (n-C18:0) [periplasm] → 2-Acyl-sn-glycero-3-phosphoethanolamine (n-C18:0) [cytosol]
   Genes: UM146_02250

22. 2-Acyl-sn-glycero-3-phosphoethanolamine (n-C18:1) transporter via facilitated diffusion (periplasm)
   2-Acyl-sn-glycero-3-phosphoethanolamine (n-C18:1) [periplasm] → 2-Acyl-sn-glycero-3-phosphoethanolamine (n-C18:1) [cytosol]
   Genes: UM146_02250

23. 2-Acyl-sn-glycero-3-phosphoglycerol (n-C12:0) transporter via facilitated diffusion (periplasm)
   2-Acyl-sn-glycero-3-phosphoglycerol (n-C12:0) [periplasm] → 2-Acyl-sn-glycero-3-phosphoglycerol (n-C12:0) [cytosol]
   Genes: UM146_02250

24. 2-Acyl-sn-glycero-3-phosphoglycerol (n-C14:0) transporter via facilitated diffusion (periplasm)
   2-Acyl-sn-glycero-3-phosphoglycerol (n-C14:0) [periplasm] → 2-Acyl-sn-glycero-3-phosphoglycerol (n-C14:0) [cytosol]
   Genes: UM146_02250

25. 2-Acyl-sn-glycero-3-phosphoglycerol (n-C14:1) transporter via facilitated diffusion (periplasm)
   2-Acyl-sn-glycero-3-phosphoglycerol (n-C14:1) [periplasm] → 2-Acyl-sn-glycero-3-phosphoglycerol (n-C14:1) [cytosol]
   Genes: UM146_02250

26. 2-Acyl-sn-glycero-3-phosphoglycerol (n-C16:0) transporter via facilitated diffusion (periplasm)
   2-Acyl-sn-glycero-3-phosphoglycerol (n-C16:0) [periplasm] → 2-Acyl-sn-glycero-3-phosphoglycerol (n-C16:0) [cytosol]
   Genes: UM146_02250

27. 2-Acyl-sn-glycero-3-phosphoglycerol (n-C16:1) transporter via facilitated diffusion (periplasm)
   2-Acyl-sn-glycero-3-phosphoglycerol (n-C16:1) [periplasm] → 2-Acyl-sn-glycero-3-phosphoglycerol (n-C16:1) [cytosol]
   Genes: UM146_02250

28. 2-Acyl-sn-glycero-3-phosphoglycerol (n-C18:0) transporter via facilitated diffusion (periplasm)
   2-Acyl-sn-glycero-3-phosphoglycerol (n-C18:0) [periplasm] → 2-Acyl-sn-glycero-3-phosphoglycerol (n-C18:0) [cytosol]
   Genes: UM146_02250

29. 2-Acyl-sn-glycero-3-phosphoglycerol (n-C18:1) transporter via facilitated diffusion (periplasm)
   2-Acyl-sn-glycero-3-phosphoglycerol (n-C18:1) [periplasm] → 2-Acyl-sn-glycero-3-phosphoglycerol (n-C18:1) [cytosol]
   Genes: UM146_02250

30. 1,2 diacylglycerol transport via flipping (periplasm to cytoplasm, n-C12:0)
   1,2-Diacyl-sn-glycerol (didodecanoyl, n-C12:0) [periplasm] → 1,2-Diacyl-sn-glycerol (didodecanoyl, n-C12:0) [cytosol]

31. 1,2 diacylglycerol transport via flipping (periplasm to cytoplasm, n-C14:0)
   1,2-Diacyl-sn-glycerol (ditetradecanoyl, n-C14:0) [periplasm] → 1,2-Diacyl-sn-glycerol (ditetradecanoyl, n-C14:0) [cytosol]

32. 1,2 diacylglycerol transport via flipping (periplasm to cytoplasm, n-C14:1)
   1,2-Diacyl-sn-glycerol (ditetradec-7-enoyl, n-C14:1) [periplasm] → 1,2-Diacyl-sn-glycerol (ditetradec-7-enoyl, n-C14:1) [cytosol]

33. 3-hydroxypropionate transport via proton symport (periplasm)
   3-Hydroxypropanoate [cytosol] + H+ [cytosol] → 3-Hydroxypropanoate [periplasm] + H+ [periplasm]

34. 5-Dehydro-D-gluconate transport via proton symport, reversible (periplasm)
   5-Dehydro-D-gluconate [periplasm] + H+ [periplasm] ⇌ 5-Dehydro-D-gluconate [cytosol] + H+ [cytosol]
   Genes: UM146_21585

35. 5-Methylthio-D-ribose transport via proton symport (periplasm)
   5-Methylthio-D-ribose [cytosol] + H+ [cytosol] → 5-Methylthio-D-ribose [periplasm] + H+ [periplasm]

36. Acetoacetate transport via proton symport  (periplasm)
   Acetoacetate [periplasm] + H+ [periplasm] ⇌ Acetoacetate [cytosol] + H+ [cytosol]
   Genes: UM146_05685

37. N-Acetyl-D-glucosamine transport via PEP:Pyr PTS  (periplasm)
   N-Acetyl-D-glucosamine [periplasm] + Phosphoenolpyruvate [cytosol] → N-Acetyl-D-glucosamine 6-phosphate [cytosol] + Pyruvate [cytosol]
   Genes: (UM146_04535 and UM146_11820 and UM146_04545 and UM146_04540) or (UM146_14210 and UM146_04545 and UM146_04540)

38. Pyruvate reversible transport via proton symport (periplasm)
   H+ [periplasm] + Pyruvate [periplasm] ⇌ H+ [cytosol] + Pyruvate [cytosol]

39. Acetaldehyde reversible transport (periplasm)
   Acetaldehyde [periplasm] ⇌ Acetaldehyde [cytosol]
   Genes: none (spontaneous)

40. N-acetyl-D-mannosamine transport via PTS  (periplasm)
   N-Acetyl-D-mannosamine [periplasm] + Phosphoenolpyruvate [cytosol] → N-Acetyl-D-mannosamine 6-phosphate [cytosol] + Pyruvate [cytosol]
   Genes: UM146_08085 and UM146_08080 and UM146_08075 and UM146_04545 and UM146_04540

41. N-acetylmuramate transport via PEP:Pyr PTS (periplasm)
   N-Acetylmuramate [periplasm] + Phosphoenolpyruvate [cytosol] → N-acetylmuramate 6-phosphate [cytosol] + Pyruvate [cytosol]
   Genes: UM146_04535 and murP [UM146_04485] and UM146_04545 and UM146_04540

42. N-acetylneuraminate proton symport (periplasm)
   N-Acetylneuraminate [periplasm] + H+ [periplasm] → N-Acetylneuraminate [cytosol] + H+ [cytosol]
   Genes: UM146_00285

43. Adenine transport via proton symport (reversible) (periplasm)
   Adenine [periplasm] + H+ [periplasm] ⇌ Adenine [cytosol] + H+ [cytosol]
   Genes: UM146_18425 or UM146_18530

44. Adenosine transport in via proton symport (periplasm)
   Adenosine [periplasm] + H+ [periplasm] → Adenosine [cytosol] + H+ [cytosol]
   Genes: UM146_01690 or UM146_04635

45. Adenosine transport in via proton symport (periplasm)
   Adenosine [periplasm] + H+ [periplasm] ⇌ Adenosine [cytosol] + H+ [cytosol]
   Genes: UM146_04595

46. Adenosylcobalamin transport via ABC system (periplasm)
   Adenosylcobalamin [periplasm] + ATP [cytosol] + H2O [cytosol] → Adenosylcobalamin [cytosol] + ADP [cytosol] + H+ [cytosol] + Phosphate [cytosol]
   Genes: UM146_08595 and UM146_08605 and UM146_23605

47. O-Acetyl-L-serine export via facilitated transport
   O-Acetyl-L-serine [cytosol] → O-Acetyl-L-serine [periplasm]
   Genes: UM146_03825 or UM146_09325

48. Acetate reversible transport via proton symport (periplasm)
   Acetate [periplasm] + H+ [periplasm] ⇌ Acetate [cytosol] + H+ [cytosol]

49. Na+/Acetate symport (periplasm)
   Acetate [periplasm] + Sodium [periplasm] → Acetate [cytosol] + Sodium [cytosol]
   Genes: actP [UM146_20530]

50. L-alanine transport via ABC system (periplasm)
   L-Alanine [periplasm] + ATP [cytosol] + H2O [cytosol] → ADP [cytosol] + L-Alanine [cytosol] + H+ [cytosol] + Phosphate [cytosol]
   Genes: livF [UM146_17360] and livG [UM146_17365] and UM146_17375 and UM146_17395 and livM [UM146_17370]

51. L-alanine transport in via proton symport (periplasm)
   L-Alanine [periplasm] + H+ [periplasm] ⇌ L-Alanine [cytosol] + H+ [cytosol]

52. L-alanine transport in via proton symport (periplasm)
   L-Alanine [periplasm] + H+ [periplasm] → L-Alanine [cytosol] + H+ [cytosol]
   Genes: UM146_21325

53. L-alanine transport in via sodium symport (periplasm)
   L-Alanine [periplasm] + Sodium [periplasm] → L-Alanine [cytosol] + Sodium [cytosol]
   Genes: UM146_22810

54. 2-oxoglutarate reversible transport via symport (periplasm)
   2-Oxoglutarate [periplasm] + H+ [periplasm] ⇌ 2-Oxoglutarate [cytosol] + H+ [cytosol]
   Genes: UM146_03780

55. D-alanyl-D-alanine (DalaDala) transport via ABC system (periplasm)
   D-Alanyl-D-alanine [periplasm] + ATP [cytosol] + H2O [cytosol] → ADP [cytosol] + D-Alanyl-D-alanine [cytosol] + H+ [cytosol] + Phosphate [cytosol]
   Genes: UM146_17890 and UM146_17885 and UM146_17880 and dppD [UM146_17875] and dppF [UM146_17870]

56. Allantoin transport in via proton symport (periplasm)
   Allantoin [periplasm] + H+ [periplasm] ⇌ Allantoin [cytosol] + H+ [cytosol]
   Genes: UM146_14805

57. D-allose transport via ABC system (periplasm)
   D-Allose [periplasm] + ATP [cytosol] + H2O [cytosol] → ADP [cytosol] + D-Allose [cytosol] + H+ [cytosol] + Phosphate [cytosol]
   Genes: UM146_20670 and UM146_20675 and alsC

58. Aerobactin transport via ABC system (periplasm)
   Aerobactin [periplasm] + ATP [cytosol] + H2O [cytosol] → ADP [cytosol] + Aerobactin [cytosol] + H+ [cytosol] + Phosphate [cytosol]
   Genes: UM146_23580 and UM146_23570 and UM146_23575

59. Arbutin transport via PEP:Pyr PTS (periplasm)
   Arbutin [periplasm] + Phosphoenolpyruvate [cytosol] → Arbutin 6-phosphate [cytosol] + Pyruvate [cytosol]
   Genes: (UM146_18800 and UM146_04545 and UM146_04540) or (UM146_03015 and UM146_04545 and UM146_04540)

60. Cobinamide transport via ABC system (uptake, periplasm), EC 3.6.3.33
   ATP [cytosol] + Cobinamide [periplasm] + H2O [cytosol] → ADP [cytosol] + Cobinamide [cytosol] + H+ [cytosol] + Phosphate [cytosol]
   Genes: UM146_08595 and UM146_08605 and UM146_23605

61. L-ascorbate transport via PEP:Pyr PTS (periplasm)
   L-Ascorbate [periplasm] + Phosphoenolpyruvate [cytosol] → L-ascorbate-6-phosphate [cytosol] + Pyruvate [cytosol]
   Genes: UM146_04545 and UM146_04540 and UM146_21215 and UM146_21210 and ulaA [UM146_21205]

62. L-aspartate transport via ABC system (periplasm), EC 3.6.3.21
   L-Aspartate [periplasm] + ATP [cytosol] + H2O [cytosol] → ADP [cytosol] + L-Aspartate [cytosol] + H+ [cytosol] + Phosphate [cytosol]
   Genes: UM146_14275 and UM146_14280 and UM146_14285 and UM146_14290

63. L-aspartate transport in via proton symport (periplasm)
   L-Aspartate [periplasm] + H+ [periplasm] ⇌ L-Aspartate [cytosol] + H+ [cytosol]

64. Aspartate transport via proton symport (2 H) (periplasm)
   L-Aspartate [periplasm] + 2 H+ [periplasm] → L-Aspartate [cytosol] + 2 H+ [cytosol]
   Genes: UM146_17795

65. L-asparate transport via proton symport (3 H) (periplasm)
   L-Aspartate [periplasm] + 3 H+ [periplasm] → L-Aspartate [cytosol] + 3 H+ [cytosol]
   Genes: UM146_20930 or UM146_20850

66. L-aspartate transport in via proton symport (periplasm)
   L-Aspartate [periplasm] + H+ [periplasm] → L-Aspartate [cytosol] + H+ [cytosol]
   Genes: gltP [UM146_20580]

67. L-asparagine transport via ABC system (periplasm)
   L-Asparagine [periplasm] + ATP [cytosol] + H2O [cytosol] → ADP [cytosol] + L-Asparagine [cytosol] + H+ [cytosol] + Phosphate [cytosol]

68. L-asparagine reversible transport via proton symport (periplasm)
   L-Asparagine [periplasm] + H+ [periplasm] ⇌ L-Asparagine [cytosol] + H+ [cytosol]
   Genes: UM146_09765

69. Cob(1)alamin transport via ABC system (periplasm), EC 3.6.3.33
   ATP [cytosol] + Cob(I)alamin [periplasm] + H2O [cytosol] → ADP [cytosol] + Cob(I)alamin [cytosol] + H+ [cytosol] + Phosphate [cytosol]
   Genes: UM146_08595 and UM146_08605 and UM146_23605

70. Beta-alanine transport in via proton symport (periplasm)
   Beta-Alanine [periplasm] + H+ [periplasm] → Beta-Alanine [cytosol] + H+ [cytosol]
   Genes: UM146_21325

71. Biotin transport via proton symport (periplasm)
   Biotin [periplasm] + H+ [periplasm] → Biotin [cytosol] + H+ [cytosol]

72. CO2 transporter via diffusion (periplasm)
   CO2 [periplasm] ⇌ CO2 [cytosol]
   Genes: none (spontaneous)

73. Butanesulfonate transport via ABC system (periplasm)
   ATP [cytosol] + Butanesulfonate [periplasm] + H2O [cytosol] → ADP [cytosol] + Butanesulfonate [cytosol] + H+ [cytosol] + Phosphate [cytosol]
   Genes: (ssuA and ssuB [UM146_12880] and ssuC [UM146_12875]) or (tauA [UM146_15535] and tauB [UM146_15530] and UM146_15525)

74. Butyrate transport via proton symport, reversible (periplasm)
   Butyrate (n-C4:0) [periplasm] + H+ [periplasm] ⇌ Butyrate (n-C4:0) [cytosol] + H+ [cytosol]
   Genes: UM146_05685

75. Coprogen transport via ABC system (periplasm)
   ATP [cytosol] + Coprogen [periplasm] + H2O [cytosol] → ADP [cytosol] + Coprogen [cytosol] + H+ [cytosol] + Phosphate [cytosol]
   Genes: UM146_23580 and UM146_23570 and UM146_23575

76. L-carnitine transport via ABC system (periplasm)
   ATP [cytosol] + L-Carnitine [periplasm] + H2O [cytosol] → ADP [cytosol] + L-Carnitine [cytosol] + H+ [cytosol] + Phosphate [cytosol]
   Genes: UM146_03195 and UM146_03190 and proX [UM146_03185]

77. L-carnitine outward transport (H+ antiport)
   L-Carnitine [periplasm] + H+ [periplasm] ⇌ L-Carnitine [cytosol] + H+ [cytosol]
   Genes: UM146_20790

78. Carnitine/butyrobetaine antiporter (periplasm)
   L-Carnitine [periplasm] + Gamma-butyrobetaine [cytosol] → L-Carnitine [cytosol] + Gamma-butyrobetaine [periplasm]
   Genes: UM146_22980

79. Cytosine transport in via proton symport (periplasm)
   Cytosine [periplasm] + H+ [periplasm] → Cytosine [cytosol] + H+ [cytosol]
   Genes: codB [UM146_15605]

80. D-cysteine uptake via ABC system (periplasm)
   ATP [cytosol] + D-Cysteine [periplasm] + H2O [cytosol] → ADP [cytosol] + D-Cysteine [cytosol] + H+ [cytosol] + Phosphate [cytosol]

81. Crotonobetaine transport via ABC system (periplasm)
   ATP [cytosol] + Crotonobetaine [periplasm] + H2O [cytosol] → ADP [cytosol] + Crotonobetaine [cytosol] + H+ [cytosol] + Phosphate [cytosol]
   Genes: UM146_03195 and UM146_03190 and proX [UM146_03185]

82. Cronobetaine outward transport (H+ antiport)
   Crotonobetaine [periplasm] + H+ [periplasm] ⇌ Crotonobetaine [cytosol] + H+ [cytosol]
   Genes: UM146_20790

83. M-diaminopimelic acid ABC transport (periplasm)
   Meso-2,6-Diaminoheptanedioate [periplasm] + ATP [cytosol] + H2O [cytosol] → Meso-2,6-Diaminoheptanedioate [cytosol] + ADP [cytosol] + H+ [cytosol] + Phosphate [cytosol]

84. Cytidine transport in via proton symport (periplasm)
   Cytidine [periplasm] + H+ [periplasm] → Cytidine [cytosol] + H+ [cytosol]
   Genes: UM146_04635 or UM146_01690

85. Cytidine transport in via proton symport (periplasm)
   Cytidine [periplasm] + H+ [periplasm] ⇌ Cytidine [cytosol] + H+ [cytosol]
   Genes: UM146_04595

86. D-lactate transport via proton symport (periplasm)
   H+ [periplasm] + D-Lactate [periplasm] ⇌ H+ [cytosol] + D-Lactate [cytosol]
   Genes: UM146_01525

87. Deoxycytidine transport in via proton symport (periplasm)
   Deoxycytidine [periplasm] + H+ [periplasm] → Deoxycytidine [cytosol] + H+ [cytosol]
   Genes: UM146_04635 or UM146_01690

88. Deoxyadenosine transport in via proton symport (periplasm)
   Deoxyadenosine [periplasm] + H+ [periplasm] → Deoxyadenosine [cytosol] + H+ [cytosol]
   Genes: UM146_01690 or UM146_04635

89. 2-dehydro-3-deoxy-D-gluconate transport via proton symport, reversible (periplasm)
   2-Dehydro-3-deoxy-D-gluconate [periplasm] + H+ [periplasm] ⇌ 2-Dehydro-3-deoxy-D-gluconate [cytosol] + H+ [cytosol]
   Genes: UM146_19780

90. D-alanine transport in via proton symport (periplasm)
   D-Alanine [periplasm] + H+ [periplasm] → D-Alanine [cytosol] + H+ [cytosol]
   Genes: UM146_21325

91. Deoxyguanosine transport in via proton symport (periplasm)
   Deoxyguanosine [periplasm] + H+ [periplasm] → Deoxyguanosine [cytosol] + H+ [cytosol]
   Genes: UM146_01690

92. Dihydroxyacetone transport via facilitated diffusion (periplasm)
   Dihydroxyacetone [periplasm] ⇌ Dihydroxyacetone [cytosol]

93. Deoxyinosine transport in via proton symport (periplasm)
   Deoxyinosine [periplasm] + H+ [periplasm] → Deoxyinosine [cytosol] + H+ [cytosol]
   Genes: UM146_01690

94. L-Cysteinylglycine (Cys-Gly) transport via ABC system (periplasm)
   ATP [cytosol] + Cys Gly [periplasm] + H2O [cytosol] → ADP [cytosol] + Cys Gly [cytosol] + H+ [cytosol] + Phosphate [cytosol]
   Genes: UM146_17890 and UM146_17885 and UM146_17880 and dppD [UM146_17875] and dppF [UM146_17870]

95. Choline transport via ABC system (periplasm)
   ATP [cytosol] + Choline [periplasm] + H2O [cytosol] → ADP [cytosol] + Choline [cytosol] + H+ [cytosol] + Phosphate [cytosol]
   Genes: UM146_06145 and UM146_06140 and UM146_06135 and UM146_06130

96. Dimethyl sulfoxide transport via diffusion (periplasm)
   Dimethyl sulfoxide [periplasm] ⇌ Dimethyl sulfoxide [cytosol]
   Genes: none (spontaneous)

97. Choline transport via proton symport (periplasm)
   Choline [periplasm] + H+ [periplasm] → Choline [cytosol] + H+ [cytosol]
   Genes: UM146_15730

98. D-serine transport in via proton symport (periplasm)
   H+ [periplasm] + D-Serine [periplasm] → H+ [cytosol] + D-Serine [cytosol]
   Genes: UM146_21325

99. Chitobiose transport via PEP:Pyr PTS (periplasm)
   N,N'-diacetylchitobiose [periplasm] + Phosphoenolpyruvate [cytosol] → Diacetylchitobiose-6-phosphate [cytosol] + Pyruvate [cytosol]
   Genes: UM146_04540

100. Deoxyuridine transport in via proton symport (periplasm)
   Deoxyuridine [periplasm] + H+ [periplasm] → Deoxyuridine [cytosol] + H+ [cytosol]
   Genes: UM146_01690 or UM146_04635

101. Fructose-6-phosphate transport via phosphate antiport (periplasm)
   D-Fructose 6-phosphate [periplasm] + 2 Phosphate [cytosol] → D-Fructose 6-phosphate [cytosol] + 2 Phosphate [periplasm]
   Genes: uhpT [UM146_18540]

102. Ethanolamine transport in via proton symport
   Ethanolamine [periplasm] + H+ [periplasm] → Ethanolamine [cytosol] + H+ [cytosol]

103. Ethanesulfonate transport via ABC system (periplasm)
   ATP [cytosol] + Ethanesulfonate [periplasm] + H2O [cytosol] → ADP [cytosol] + Ethanesulfonate [cytosol] + H+ [cytosol] + Phosphate [cytosol]
   Genes: ssuA and ssuB [UM146_12880] and ssuC [UM146_12875]

104. Ethanol reversible transport via diffusion (periplasm)
   Ethanol [periplasm] ⇌ Ethanol [cytosol]
   Genes: none (spontaneous)

105. Formaldehyde transport via diffusion (periplasm)
   Formaldehyde [periplasm] ⇌ Formaldehyde [cytosol]
   Genes: none (spontaneous)

106. Sn-glycerol-3-phosphoethanolamine transport via ABC system (periplasm)
   ATP [cytosol] + Sn-Glycero-3-phospho-1-inositol [periplasm] + H2O [cytosol] → ADP [cytosol] + Sn-Glycero-3-phospho-1-inositol [cytosol] + H+ [cytosol] + Phosphate [cytosol]
   Genes: UM146_17350 and UM146_17355 and ugpC [UM146_17340] and UM146_17345

107. Enterochelin transport (secretion)
   Enterochelin [cytosol] + H+ [periplasm] → Enterochelin [periplasm] + H+ [cytosol]
   Genes: UM146_14550

108. Fructose transport via PEP:Pyr PTS (f6p generating) (periplasm)
   D-Fructose [periplasm] + Phosphoenolpyruvate [cytosol] → D-Fructose 6-phosphate [cytosol] + Pyruvate [cytosol]
   Genes: UM146_08085 and UM146_08080 and UM146_08075 and UM146_04545 and UM146_04540

109. D-fructose transport via PEP:Pyr PTS (periplasm)
   D-Fructose [periplasm] + Phosphoenolpyruvate [cytosol] → D-Fructose 1-phosphate [cytosol] + Pyruvate [cytosol]
   Genes: UM146_05960 and UM146_05950 and UM146_04545 and UM146_04540

110. L-fucose transport via proton symport (periplasm)
   L-Fucose [periplasm] + H+ [periplasm] ⇌ L-Fucose [cytosol] + H+ [cytosol]
   Genes: UM146_02560

111. Fumarate transport via proton symport (2 H) (periplasm)
   Fumarate [periplasm] + 2 H+ [periplasm] → Fumarate [cytosol] + 2 H+ [cytosol]
   Genes: UM146_17795

112. Fumarate transport via proton symport (3 H) (periplasm)
   Fumarate [periplasm] + 3 H+ [periplasm] → Fumarate [cytosol] + 3 H+ [cytosol]
   Genes: UM146_20930 or UM146_20850 or dcuC [UM146_14405]

113. Sn-glycerol-3-phosphoserine transport via ABC system (periplasm)
   ATP [cytosol] + Glycerophosphoserine [periplasm] + H2O [cytosol] → ADP [cytosol] + Glycerophosphoserine [cytosol] + H+ [cytosol] + Phosphate [cytosol]
   Genes: UM146_17350 and UM146_17355 and ugpC [UM146_17340] and UM146_17345

114. Sn-glycerol-3-phosphocholine transport via ABC system (periplasm)
   ATP [cytosol] + Sn-Glycero-3-phosphocholine [periplasm] + H2O [cytosol] → ADP [cytosol] + Sn-Glycero-3-phosphocholine [cytosol] + H+ [cytosol] + Phosphate [cytosol]
   Genes: UM146_17350 and UM146_17355 and ugpC [UM146_17340] and UM146_17345

115. D-gluconate transport via proton symport, reversible (periplasm)
   D-Gluconate [periplasm] + H+ [periplasm] ⇌ D-Gluconate [cytosol] + H+ [cytosol]
   Genes: UM146_17280 or UM146_17135 or UM146_21585

116. Sn-glycerol-3-phosphoethanolamine transport via ABC system (periplasm)
   ATP [cytosol] + Sn-Glycero-3-phosphoethanolamine [periplasm] + H2O [cytosol] → ADP [cytosol] + Sn-Glycero-3-phosphoethanolamine [cytosol] + H+ [cytosol] + Phosphate [cytosol]
   Genes: UM146_17350 and UM146_17355 and ugpC [UM146_17340] and UM146_17345

117. Sn-glycerol-3-phosphoglycerol transport via ABC system (periplasm)
   ATP [cytosol] + Glycerophosphoglycerol [periplasm] + H2O [cytosol] → ADP [cytosol] + Glycerophosphoglycerol [cytosol] + H+ [cytosol] + Phosphate [cytosol]
   Genes: UM146_17350 and UM146_17355 and ugpC [UM146_17340] and UM146_17345

118. D-glucarate transport via proton symport, reversible (periplasm)
   D-Glucarate [periplasm] + H+ [periplasm] ⇌ D-Glucarate [cytosol] + H+ [cytosol]
   Genes: UM146_00715 or UM146_02625

119. Glyceraldehyde facilitated diffusion (periplasm)
   D-Glyceraldehyde [periplasm] ⇌ D-Glyceraldehyde [cytosol]
   Genes: UM146_19865

120. D-glucuronate transport via proton symport, reversible (periplasm)
   D-Glucuronate [periplasm] + H+ [periplasm] ⇌ D-Glucuronate [cytosol] + H+ [cytosol]
   Genes: UM146_19780 or UM146_00850

121. Glycine betaine transport via ABC system (periplasm)
   ATP [cytosol] + Glycine betaine [periplasm] + H2O [cytosol] → ADP [cytosol] + Glycine betaine [cytosol] + H+ [cytosol] + Phosphate [cytosol]
   Genes: UM146_06145 and UM146_06140 and UM146_06135 and UM146_06130

122. Glycine betaine transport via proton symport (periplasm)
   Glycine betaine [periplasm] + H+ [periplasm] → Glycine betaine [cytosol] + H+ [cytosol]
   Genes: UM146_20790

123. D-glucose transport via ABC system (periplasm), EC 3.6.3.17
   ATP [cytosol] + D-Glucose [periplasm] + H2O [cytosol] → ADP [cytosol] + D-Glucose [cytosol] + H+ [cytosol] + Phosphate [cytosol]
   Genes: UM146_06045 and UM146_06040 and mglC [UM146_06050]

124. D-glucose transport via PEP:Pyr PTS (periplasm)
   D-Glucose [periplasm] + Phosphoenolpyruvate [cytosol] → D-Glucose 6-phosphate [cytosol] + Pyruvate [cytosol]
   Genes: (UM146_04535 and UM146_09050 and UM146_04545 and UM146_04540) or (UM146_04535 and UM146_11820 and UM146_04545 and UM146_04540) or (UM146_08085 and UM146_08080 and UM146_08075 and UM146_04545 and UM146_04540)

125. Glucose-6-phosphate transport via phosphate antiport (periplasm)
   D-Glucose 6-phosphate [periplasm] + 2 Phosphate [cytosol] → D-Glucose 6-phosphate [cytosol] + 2 Phosphate [periplasm]
   Genes: uhpT [UM146_18540]

126. Sn-Glycerol 2-phosphate transport via ABC system (periplasm)
   ATP [cytosol] + Glycerol 2-phosphate [periplasm] + H2O [cytosol] → ADP [cytosol] + Glycerol 2-phosphate [cytosol] + H+ [cytosol] + Phosphate [cytosol]
   Genes: UM146_17350 and UM146_17355 and ugpC [UM146_17340] and UM146_17345

127. Sn-Glycerol 3-phosphate transport via ABC system (periplasm), EC 3.6.3.20
   ATP [cytosol] + Glycerol 3-phosphate [periplasm] + H2O [cytosol] → ADP [cytosol] + Glycerol 3-phosphate [cytosol] + H+ [cytosol] + Phosphate [cytosol]
   Genes: UM146_17350 and UM146_17355 and ugpC [UM146_17340] and UM146_17345

128. D-glucose transport in via proton symport (periplasm)
   D-Glucose [periplasm] + H+ [periplasm] → D-Glucose [cytosol] + H+ [cytosol]
   Genes: UM146_01800

129. Glycerol-3-phosphate : phosphate antiporter (periplasm)
   Glycerol 3-phosphate [periplasm] + Phosphate [cytosol] → Glycerol 3-phosphate [cytosol] + Phosphate [periplasm]
   Genes: glpT [UM146_05610]

130. D-glycerate transport via proton symport, reversible (periplasm)
   (R)-Glycerate [periplasm] + H+ [periplasm] ⇌ (R)-Glycerate [cytosol] + H+ [cytosol]
   Genes: UM146_02625 or UM146_00715

131. L-glutamine transport via ABC system (periplasm), EC 3.6.3.21
   ATP [cytosol] + L-Glutamine [periplasm] + H2O [cytosol] → ADP [cytosol] + L-Glutamine [cytosol] + H+ [cytosol] + Phosphate [cytosol]
   Genes: glnH [UM146_13590] and glnP [UM146_13595] and glnQ [UM146_13600]

132. Glycolate transport via proton symport, reversible (periplasm)
   Glycolate [periplasm] + H+ [periplasm] ⇌ Glycolate [cytosol] + H+ [cytosol]
   Genes: UM146_01525

133. Glycolate transport via sodium symport (periplasm)
   Glycolate [periplasm] + Sodium [periplasm] → Glycolate [cytosol] + Sodium [cytosol]
   Genes: actP [UM146_20530]

134. Glycerol transport via channel (periplasm)
   Glycerol [cytosol] ⇌ Glycerol [periplasm]
   Genes: UM146_19865 (can also be spontaneous)

135. L-glutamate transport via ABC system (periplasm), EC 3.6.3.21
   ATP [cytosol] + L-Glutamate [periplasm] + H2O [cytosol] → ADP [cytosol] + L-Glutamate [cytosol] + H+ [cytosol] + Phosphate [cytosol]
   Genes: UM146_14275 and UM146_14280 and UM146_14285 and UM146_14290

136. 4-aminobutyrate/glutamate antiport (periplasm)
   4-Aminobutanoate [cytosol] + L-Glutamate [periplasm] ⇌ 4-Aminobutanoate [periplasm] + L-Glutamate [cytosol]
   Genes: UM146_09600

137. 4-aminobutyrate transport in via proton symport (periplasm)
   4-Aminobutanoate [periplasm] + H+ [periplasm] → 4-Aminobutanoate [cytosol] + H+ [cytosol]
   Genes: UM146_03275

138. L-glutamate transport via proton symport, reversible (periplasm)
   L-Glutamate [periplasm] + H+ [periplasm] ⇌ L-Glutamate [cytosol] + H+ [cytosol]
   Genes: gltP [UM146_20580]

139. Na+/glutamate symport (periplasm)
   L-Glutamate [periplasm] + Sodium [periplasm] → L-Glutamate [cytosol] + Sodium [cytosol]
   Genes: UM146_18420

140. Glycine transport in via proton symport (periplasm)
   Glycine [periplasm] + H+ [periplasm] → Glycine [cytosol] + H+ [cytosol]
   Genes: UM146_21325

141. Glycine transport in via proton symport (periplasm)
   Glycine [periplasm] + H+ [periplasm] ⇌ Glycine [cytosol] + H+ [cytosol]

142. Glycine transport in via sodium symport (periplasm)
   Glycine [periplasm] + Sodium [periplasm] → Glycine [cytosol] + Sodium [cytosol]
   Genes: UM146_22810

143. Guanosine transport in via proton symport (periplasm)
   Guanosine [periplasm] + H+ [periplasm] → Guanosine [cytosol] + H+ [cytosol]
   Genes: UM146_01690

144. D-galactonate transport via proton symport (periplasm)
   D-Galactonate [periplasm] + H+ [periplasm] → D-Galactonate [cytosol] + H+ [cytosol]
   Genes: UM146_18645

145. D-galactarte transport via proton symport, reversible (periplasm)
   D-Galactarate [periplasm] + H+ [periplasm] ⇌ D-Galactarate [cytosol] + H+ [cytosol]
   Genes: UM146_02625 or UM146_00715

146. Hexanoate transport via proton symport, reversible (periplasm)
   H+ [periplasm] + Hexanoate (n-C6:0) [periplasm] ⇌ H+ [cytosol] + Hexanoate (n-C6:0) [cytosol]
   Genes: UM146_05685

147. Guanine transport in via proton symport (periplasm)
   Guanine [periplasm] + H+ [periplasm] → Guanine [cytosol] + H+ [cytosol]
   Genes: UM146_18425

148. Guanine transport via diffusion (periplasm)
   Guanine [periplasm] ⇌ Guanine [cytosol]

149. Galactitol transport via PEP:Pyr PTS (periplasm)
   Galactitol [periplasm] + Phosphoenolpyruvate [cytosol] → Galactitol 1-phosphate [cytosol] + Pyruvate [cytosol]
   Genes: UM146_06320 and UM146_06325 and UM146_06330 and UM146_04545 and UM146_04540

150. L-histidine transport via ABC system (periplasm), EC 3.6.3.21
   ATP [cytosol] + H2O [cytosol] + L-Histidine [periplasm] → ADP [cytosol] + H+ [cytosol] + L-Histidine [cytosol] + Phosphate [cytosol]
   Genes: UM146_05265 and UM146_05275 and UM146_05280 and UM146_05270

151. L-histidine reversible transport via proton symport (periplasm)
   H+ [periplasm] + L-Histidine [periplasm] ⇌ H+ [cytosol] + L-Histidine [cytosol]
   Genes: UM146_23340

152. H2O transport via diffusion (periplasm)
   H2O [periplasm] ⇌ H2O [cytosol]
   Genes: UM146_13275 (can also be spontaneous)

153. H2s transport (periplasm)
   Hydrogen sulfide [cytosol] → Hydrogen sulfide [periplasm]
   Genes: none (spontaneous)

154. L-homoserineserine efflux via proton symport
   H+ [periplasm] + L-Homoserine [cytosol] → H+ [cytosol] + L-Homoserine [periplasm]
   Genes: UM146_13580 or rhtB [UM146_19255]

155. D-galacturonate transport via proton symport, reversible (periplasm)
   D-Galacturonate [periplasm] + H+ [periplasm] ⇌ D-Galacturonate [cytosol] + H+ [cytosol]
   Genes: UM146_00850

156. Hydrogen transport diffusion (periplasm)
   Hydrogen [periplasm] ⇌ Hydrogen [cytosol]
   Genes: none (spontaneous)

157. D-galactose transport via ABC system (periplasm), EC 3.6.3.17
   ATP [cytosol] + D-Galactose [periplasm] + H2O [cytosol] → ADP [cytosol] + D-Galactose [cytosol] + H+ [cytosol] + Phosphate [cytosol]
   Genes: (UM146_06045 and UM146_06040 and mglC [UM146_06050]) or (UM146_21415 and UM146_21400 and UM146_21405 and UM146_21410)

158. D-galactose transport in via proton symport (periplasm)
   D-Galactose [periplasm] + H+ [periplasm] → D-Galactose [cytosol] + H+ [cytosol]
   Genes: UM146_01800

159. Hypoxanthine transport (periplasm)
   Hypoxanthine [periplasm] ⇌ Hypoxanthine [cytosol]

160. D-Glucosamine 6-phosphate transport via phosphate antiport (periplasm)
   D-Glucosamine 6-phosphate [periplasm] + 2 Phosphate [cytosol] → D-Glucosamine 6-phosphate [cytosol] + 2 Phosphate [periplasm]
   Genes: uhpT [UM146_18540]

161. L-idonate transport via proton symport, reversible (periplasm), EC 3.6.3
   H+ [periplasm] + L-Idonate [periplasm] ⇌ H+ [cytosol] + L-Idonate [cytosol]
   Genes: UM146_21585

162. L-lactate reversible transport via proton symport (periplasm)
   H+ [periplasm] + L-Lactate [periplasm] ⇌ H+ [cytosol] + L-Lactate [cytosol]
   Genes: UM146_01525

163. D-glucosamine transport via PEP:Pyr PTS (periplasm)
   D-Glucosamine [periplasm] + Phosphoenolpyruvate [cytosol] → D-Glucosamine 6-phosphate [cytosol] + Pyruvate [cytosol]
   Genes: UM146_08085 and UM146_08080 and UM146_08075 and UM146_04545 and UM146_04540

164. L-isoleucine transport via ABC system (periplasm)
   ATP [cytosol] + H2O [cytosol] + L-Isoleucine [periplasm] → ADP [cytosol] + H+ [cytosol] + L-Isoleucine [cytosol] + Phosphate [cytosol]
   Genes: livF [UM146_17360] and livG [UM146_17365] and UM146_17375 and UM146_17395 and livM [UM146_17370]

165. L-isoleucine reversible transport via proton symport (periplasm)
   H+ [periplasm] + L-Isoleucine [periplasm] ⇌ H+ [cytosol] + L-Isoleucine [cytosol]
   Genes: UM146_15355

166. L-alanyl-D-glutamate transport in via proton symport (periplasm)
   L-alanine-D-glutamate [periplasm] + H+ [periplasm] → L-alanine-D-glutamate [cytosol] + H+ [cytosol]
   Genes: tppB [UM146_08980] or UM146_17615 or UM146_20890 or UM146_14060

167. L-alanyl-L-glutamate transport in via proton symport (periplasm)
   L-alanine-L-glutamate [periplasm] + H+ [periplasm] → L-alanine-L-glutamate [cytosol] + H+ [cytosol]
   Genes: tppB [UM146_08980] or UM146_17615 or UM146_20890 or UM146_14060

168. Indole transport via proton symport, reversible (periplasm)
   H+ [periplasm] + Indole [periplasm] ⇌ H+ [cytosol] + Indole [cytosol]
   Genes: UM146_00565

169. Na+/myo-inositol symporter (periplasm)
   Myo-Inositol [periplasm] + Sodium [periplasm] → Myo-Inositol [cytosol] + Sodium [cytosol]
   Genes: UM146_18600

Subsystem: Transport, Inner Membrane